Possible Homo sapiens genes, matched automatically to the figure's text: SLC2A1, PDE3B, MUC7, MCOLN1, H1-0, H1-1, H1-2, H1-3, H1-4, H1-5, H1-6, H1-7, H1-8, H1-10, H2AB1, H2AJ, H2AZ2, H2AX, MACROH2A1, MACROH2A2, H2AZ1, H2AC1, H2AC6, H2AC7, H2AC12, H2AC14, H2AC21, H2AC20, H2AC25, H2BC1, H2BC3, H2BC5, H2BC9, H2BC11, H2BC12, H2BC13, H2BC14, H2BC15, H2BC17, H2BC18, H2BC19P, H2BC20P, H2BC21, H2BC26, H2BC12L, H2BW2, H2BW1, H3-4, H3-5, H4C7, KL, CLCN7, HOPX, SLC16A1, MCAT, MCPH1, HIF1A, SETD2, ARNT, EGLN1, HCAR1, ATP8A2

Caption: Lactate is involved in the regulation of cellular physiological and pathological processes. In addition to the intracellular production of lactate, lactate can enter target cells through intercellular shuttling involving nonchannel pathways or MCT1. As a signaling molecule or metabolic substrate, lactate is involved in glucose metabolism, fatty acid synthesis, redox homeostasis, and the PTM of proteins. Meanwhile, as a GPR81 ligand, lactate stimulates the GPR81 signaling pathway. Lactate has been shown to regulate muscle contraction, wound healing, memory formation, and tumor development. MCT monocarboxylate transporter; OXPHOS oxidative phosphorylation; GLUT glucose transporter. (Figure was partly created with SMART – Servier Medical ART)
Paper: Lactate metabolism in human health and disease. Xiaolu Li, et al. Signal Transduct Target Ther. 2022;7:305. PMC9434547, F2
Pathway figure: Lactate metabolism in human health and disease
